Fenhexamid
KEGG compound C18593

Properties:
- Formula: C14H17Cl2NO2
- Exact mass: 301.0636
- Mol weight: 302.1963

Classification:
- Pesticides > Pesticides > Fungicides > Amide fungicides

Cross-references:
- CAS: 126833-17-8
- PubChem: 124489267
- ChEBI: 81853
